Pathway figure: Not(ch) just development: Notch signalling in the adult brain
Paper: Not(ch) just development: Notch signalling in the adult brain. Jessica L. Ables, et al. Nat Rev Neurosci. ;12(5):269-283. PMC3159580, Figure 3
Candidate Homo sapiens genes, from OCR of the figure and alias matching: SHH, DNER, F3, EGFL7, NUMB, BDNF, MTOR, CTNNB1, STAT3, SOX2, CCND1, CDK2, RBPJ, HIF1A

Caption: It is generally accepted that Notch signalling integrates multiple pathways, thereby tuning downstream expression to match the cell’s current needs and situation. This could be considered to resemble a processor on a circuit board, integrating inputs from various computing processes and directing output to appropriate hardware to generate a coordinated response. a | A representative sample of the various ‘inputs’, which include Notch ligands and input through crosstalking pathways, is shown (top part). The ability of a cell to receive input is regulated by the availability of the Notch receptor (not shown) and ligands, and by post-translational modification of both the receptor and ligands by fringe family proteins — such modification results in some Notch ligands being activating and others inhibiting. Input capacity is further modulated by intracellular ‘accessory pathway’ components and cofactors, such as deltex, neuralized (NEUR) and mastermind-like proteins (MAMLs), and extracellular inhibitors, all of which can bias Notch activation in one cell of the signalling pair. The output of Notch signalling (a representative sample of the currently identified ‘outputs’ is shown; bottom part) results from both canonical Notch signalling (activation of genes whose expression is regulated by recombining binding protein suppressor of hairless (RBPJ)-dependent Notch signalling) and presumably non-canonical Notch signalling mechanisms. However, data on non-canonical signalling are limited. The output depends in part on the Notch pathways that are available in a given cell type and in part on the combination of inputs. b | In neural stem cells (NSCs), for example, Notch integrates growth factor (epidermal growth factor receptor (EGFR) and pigment epithelium-derived factor (PEDF)) signalling with input from key stem pathways, such as sonic hedgehog (SHH) and WNT, to promote expression of genes that maintain stemness and self-renewal. c | In mature neurons, in which SHH has a less prominent role, Notch may integrate WNT, neurotrophin and NF-κB signalling to modulate synaptic complexity and survival. Most of the input and key pathways that interact with Notch in mature neurons are unknown (shown by dashed lines), as are the downstream effectors. Probable candidates include neurotrophins (for example, brain-derived neurotrophic factor (BDNF)), activity-dependent modulators of synaptic and structural plasticity (for example, NF-κB), as well as effectors of cytoskeletal rearrangement (for example, RAS-related C3 botulinum toxin (RAC) proteins and β-catenin). Inputs that inhibit Notch signalling are shown in purple, and inputs that potentiate Notch signalling are shown in yellow. Inputs and outputs that play a less prominent part in a given stage are shown in grey with open circles. ADAM, a disintegrin and metalloproteinase domain-containing protein; AKT, serine/threonine-protein kinase AKT; BLBP, fatty acid-binding protein, brain; CDK2, cyclin-dependent kinase 2; DLL, Delta-like protein; DNER, Delta and Notch-like epidermal growth factor-related receptor; DLK, protein delta homologue 1; EGFL7, epidermal growth factor-like protein 7; FBW7, F-box/WD repeat-containing protein 7; HESR, hairy and enhancer of split-related genes; HIF1α, hypoxia-inducible factor 1A; IGFR, insulin-like growth factor receptor; mTOR, mammalian target of rapamycin; STAT3, signal transducer and activator of transcription 3.
